# PuuR regulon

Organism: Thermotoga maritima MSB8
Source: RegPrecise 3
Regulator type: Transcription factor
Size: 3 genes in 1 operons
Method: comparative genomics reconstruction; positions are relative to the first gene's start codon

Regulated operons:
- puuR-speD-speE. Sites: ATGTCTGTGATACTGAACAA at -58 (score 4.8); TTGTCAACTATAGTGGACAA at -36 (score 6.8). Genes: puuR (TM0656): Predicted transcriptional regulator of spermidine biosynthesis, Xre family; speD (TM0655): S-adenosylmethionine decarboxylase proenzyme (EC 4.1.1.50), prokaryotic class 1B; speE (TM0654): Spermidine synthase (EC 2.5.1.16).

Biological process: Spermidine biosynthesis
Effector: Putrescine
Regulator family: XRE
Regulator locus tag: TM0656
Regulog: PuuR - Thermotogales
